A human signalling or metabolic network element (an asterisk marks a variant)

Definition:
CASP3 -> DCC -> (CASP9+APPL1) -> CASP3

Steps:
1) CASP3 activates DCC.
2) DCC activates (CASP9+APPL1).
3) (CASP9+APPL1) activates CASP3.

Genes:
* CASP3; caspase 3 (GeneID 836)
* DCC; DCC netrin 1 receptor (GeneID 1630)
* CASP9; caspase 9 (GeneID 842)
* APPL1; adaptor protein, phosphotyrosine interacting with PH domain and leucine zipper 1 (GeneID 26060)

The network described above: DCC-apoptotic pathway
KEGG network element N00101, Homo sapiens
Type: Reference

Network maps:
* Colorectal cancer (nt06260)
* Apoptosis (cancer) (nt06231)

References:
* Cirulli V and Yebra M. Netrins: beyond the brain. Nat Rev Mol Cell Biol 8:296-306 (2007) doi:10.1038/nrm2142
* Ko SY et al. Netrin-1 in the developing enteric nervous system and colorectal cancer. Trends Mol Med 18:544-54 (2012) doi:10.1016/j.molmed.2012.07.001
* Arakawa H. Netrin-1 and its receptors in tumorigenesis. Nat Rev Cancer 4:978-87 (2004) doi:10.1038/nrc1504
